Regulation of autophagy pathways and targets for modulating autophagy by drugs/compounds
Autophagy: a potential therapeutic target in lung diseases. Kiichi Nakahira, et al. Am J Physiol Lung Cell Mol Physiol. 2013 Jul 15;305(2):L93-L107. PMC3726950, Fig. 2

Overview of the regulation of autophagy pathways and targets for modulating autophagy by drugs/compounds. Two major signaling pathways to regulate autophagy are depicted in this figure: mammalian target of rapamycin (mTOR) signaling pathways and mTOR-independent signaling pathways. Autophagy is modulated by mTOR in response to certain nutritional stimulations. Insulin or growth factors activate class I PI3K pathway, leading to activation of mTOR and inhibition of autophagy. Glucose starvation activates AMPK and inhibits mTOR, followed by activating of ULK1 complex and activating autophagy. mTOR can be pharmacologically inhibited by activating AMPK (e.g., metformin) or inhibiting class I PI3K (e.g., EGFR antagonist). Recent new drugs such as PI-103 can activate autophagy by inhibiting both class I PI3K and mTOR. In the mTOR-independent pathway, increase of intracellular cAMP level and Ca2+ inhibits autophagy. Intracellular level of cAMP is upregulated by adenylyl cyclase (AC) and the calpain-Gsα pathway, which is activated by intracellular Ca2+ level. The inhibitory effect of cAMP on autophagy is mediated by increase of synthesis of inositol-(,,)-trisphosphate (IP3) and inositol. Increased level of IP3 activates IP3 receptor in endoplasmic reticulum (ER) and release Ca2+ into cytosol, leading to inhibition of autophagy. Activation of L-type Ca2+ channel triggers Ca2+ influx and elevates intracellular Ca2+ level, which activates cysteine protease called calpain. In addition to elevating cAMP by the calpain-Gsα pathway, calpain inhibits autophagy by cleavage of Atg5. However, the concise mechanism by which cytosolic cAMP, Ca2+, inositol, and IP3 regulate autophagy is still unclear. In this cyclical mTOR-independent pathway, autophagy can be modulated by mainly targeting intracellular levels of cAMP or Ca2+. L-type Ca2+ receptor blockers such as verapamil inhibit Ca2+ influx, which leads inhibition of calpain activity and cAMP synthesis. Activation of autophagy by drugs such as lithium or carbamazepine is mediated by at least reduction of Ca2+ release by IP3 receptor (IP3R). EGFR, epidermal growth factor receptor; IGF, insulin-like growth; TSC, tuberous sclerosis 2; AMPK, AMP-activated protein kinase; V-ATPase, vacuolar ATPase; I1R, imidazoline-1 receptor; PLCε, phospholipase C epsilon; 2′5′ddA, 2′,5′-dideoxyadenosine; PIP2, phosphatidylinositol-4,5-bisphosphate; cAMP, cyclic AMP; Ins, inositol; IP2, inositol-(,)-bisphosphate; IP3, Inositol-(,,)-trisphosphate; IMPase, inositol monophosphatase.

Possible Homo sapiens genes, matched automatically to the figure's text: CA1, EGFR, RHEB, INS, MTOR
